L-xylulose reductase (gene DCXR, UniProt Q7Z4W1, HMDBP00306, locus 17q25.3); also called Carbonyl reductase II, Dicarbonyl/L-xylulose reductase, Kidney dicarbonyl reductase, Sperm surface protein P34H, XR, kiDCR

Organism: Homo sapiens
Type: enzyme
EC: 1.1.1.10
Location: Peripheral membrane protein; Membrane
General function: Involved in oxidoreductase activity
Specific function: Catalyzes the NADPH-dependent reduction of several pentoses, tetroses, trioses, alpha-dicarbonyl compounds and L-xylulose. Participates in the uronate cycle of glucose metabolism. May play a role in the water absorption and cellular osmoregulation in the proximal renal tubules by producing xylitol, an osmolyte, thereby preventing osmolytic stress from occurring in the renal tubules.
Domains: adh_short (PF00106)

Reactions:
reaction R01904 (experimental data)

Pathways:
Pentose and glucuronate interconversions (map00040)

Associated metabolites:
D-Xylitol; L-Xylulose; NADP; NADPH; Isopropyl alcohol (PMID 10592235); Hydrogen Ion; Xylitol

Gene Ontology:
Biological process: protein homotetramerization; glucose metabolic process; D-xylose metabolic process; NADP metabolic process; xylulose metabolic process
Cellular component: microvillus; brush border; membrane
Function: oxidoreductase activity; catalytic activity; binding
Molecular function: L-xylulose reductase (NADP+) activity; oxidoreductase activity, acting on NADH or NADPH, quinone or similar compound as acceptor; nucleotide binding
Process: oxidation reduction; metabolic process

References:
PMID 15489334, PMID 18083107, PMID 12665801, PMID 10385429, PMID 11882650, PMID 12680326, PMID 12136162, PMID 15103634